Cholesterol biosynthesis pathway in hepatocytes
Organism: Homo sapiens. WikiPathways WP5329.
Classified as: cholesterol biosynthetic pathway; hepatocyte

This pathway was constructed based on the Brown et al 2021 book chapter (Cholesterol Synthesis), combined with the Reactome Cholesterol Synthesis pathway (DOI:10.3180/R-HSA-191273.7) and the WikiPathways WP4718 (Cholesterol metabolism with Bloch and Kandutsch-Russell pathways (Homo sapiens)). Additional information was incorporated based on the literature. All protein were curated for cell-specific (hepatocyte) isoforms.

Interactions (the order is not curated; it follows the arrows of the diagram):
1. Acetyl-CoA -> Acetoacetyl-CoA (catalysed by ACAT2; WikiPathways WP4718)
2. Acetoacetyl-CoA -> HMG-CoA (catalysed by HMGCS1; WikiPathways WP4718)
3. HMG-CoA -> Mevalonic acid (catalysed by HMGCR; WikiPathways WP4718)
4. Mevalonic acid -> Mevalonate-P (catalysed by MVK; WikiPathways WP4718)
5. Mevalonate-P -> Mevalonate-PP (catalysed by PMVK; WikiPathways WP4718)
6. Mevalonate-PP -> Isopentenyl diphosphate (catalysed by MVD; WikiPathways WP4718)
7. Isopentenyl diphosphate -> DMAPP (catalysed by IDI1, IDI2; WikiPathways WP4718)
8. DMAPP -> GPP (catalysed by GGPS1, FDPS; WikiPathways WP4718)
9. GPP -> FAPP (catalysed by GGPS1, FDPS; WikiPathways WP4718)
10. FAPP -> Presqualene diphosphate (catalysed by FDFT1 (FDFT1:Mg²⁺ complex); WikiPathways WP4718)
11. Presqualene diphosphate -> Presqualene monophosphate (catalysed by PLPP6)
12. Presqualene diphosphate -> SQNE (catalysed by FDFT1 (FDFT1:Mg²⁺ complex); WikiPathways WP4718)
13. SQNE -> SQOX (catalysed by SQLE; WikiPathways WP4718)
14. SQOX -> Diepoxy-Squalene (catalysed by SQLE; WikiPathways WP4718)
15. SQOX -> LNSOL (catalysed by LSS; WikiPathways WP4718)
16. Diepoxy-Squalene => 24,25-epoxycholesterol (WikiPathways WP4718)
17. LNSOL -> 24,25-Dihydrolanosterol (catalysed by DHCR24)
18. LNSOL -> FF-MAS (catalysed by CYP51A1; WikiPathways WP4718)
19. 24,25-Dihydrolanosterol -> Dihydro-FF-MAS (catalysed by CYP51A1; WikiPathways WP4718)
20. Dihydro-FF-MAS -> Dihydro-T-MAS (catalysed by TM7SF2, LBR; WikiPathways WP4718)
21. Dihydro-T-MAS => Zymostenol (catalysed by MSMO1, NSDHL, HSD17B7; WikiPathways WP4718)
22. Zymostenol -> Lathosterol (catalysed by EBP; WikiPathways WP4718)
23. Lathosterol -> 7-Dehydrocholesterol (catalysed by SC5D; WikiPathways WP4718)
24. 7-Dehydrocholesterol -> [Vitamin D (Calciferol metabolism)]
25. 7-Dehydrocholesterol -> Cholesterol (catalysed by DHCR7)
26. Cholesterol -| DHCR24 (dashed line)
27. Cholesterol -> 7alpha-hydroxycholesterol (catalysed by CP7A1 (CYP7A1); WikiPathways WP4718)
28. Cholesterol -> Cholestenone (WikiPathways WP4718)
29. Cholesterol modifies [Lipoproteins]
30. Cholesterol -> 4beta-hydroxycholesterol (WikiPathways WP4718)
31. Cholesterol -> 25-hydroxycholesterol (catalysed by CH25H; WikiPathways WP4718)
32. Cholesterol modifies [Bile]
33. Cholesterol -> 24S-hydroxycholesterol (catalysed by CYP46A1; WikiPathways WP4718)
34. Cholesterol modifies [Steroid synthesis]
35. Cholesterol modifies [Cell membranes]
36. Cholesterol -> 27-hydroxycholesterol (catalysed by CYP27A1; WikiPathways WP4718)
37. 7alpha-hydroxycholesterol -> 7-oxocholesterol (WikiPathways WP4718)
38. 7alpha-hydroxycholesterol -> [Bile]
39. 24S-hydroxycholesterol -> [Bile]
40. 27-hydroxycholesterol -> [Bile]
41. FF-MAS -> Dihydro-FF-MAS (catalysed by DHCR24; WikiPathways WP4718)
42. FF-MAS -> T-MAS (catalysed by TM7SF2, LBR; WikiPathways WP4718)
43. T-MAS -> Dihydro-T-MAS (catalysed by DHCR24)
44. T-MAS => Zymosterol (catalysed by MSMO1, NSDHL, HSD17B7; WikiPathways WP4718)
45. Zymosterol -> Zymostenol (catalysed by DHCR24)
46. Zymosterol -> Cholestadienol (catalysed by EBP; WikiPathways WP4718)
47. Cholestadienol -> Lathosterol (catalysed by DHCR24)
48. Cholestadienol -> 7-Dehydrodemosterol (catalysed by SC5D; WikiPathways WP4718)
49. 7-Dehydrodemosterol -> 7-Dehydrocholesterol (catalysed by DHCR24)
50. 7-Dehydrodemosterol -> Desmosterol (catalysed by DHCR7; WikiPathways WP4718)
51. Desmosterol -> Cholesterol (catalysed by DHCR24; WikiPathways WP4718)
52. HMGCR -> degradation (modified by 24,25-Dihydrolanosterol; -- "24,25-dihydrolanosterol mediates proteolytic degradation of HMGCR" NAS (non-traceable author statement) DOI: 10.1016/B978-0-12-824048-9.00005-5 --)
53. FASN (IL12RB1) [nucleus] => FASN (IL12RB1) RNA [nucleus] (modified by SREBF2 [nucleus]; WikiPathways WP4718)
54. FASN (IL12RB1) RNA [nucleus] -> [Fatty Acid Biosynthesis] [nucleus]
55. ACSL1 [nucleus] => ACSL1 RNA [nucleus] (modified by SREBF2 [nucleus]; WikiPathways WP4718)
56. ACSL1 RNA [nucleus] -> [Fatty Acid Biosynthesis] [nucleus]
57. ACSL3 [nucleus] => ACSL3 RNA [nucleus] (modified by SREBF2 [nucleus]; WikiPathways WP4718)
58. ACSL3 RNA [nucleus] -> [Fatty Acid Biosynthesis] [nucleus]
59. ACSL4 [nucleus] => ACSL4 RNA [nucleus] (modified by SREBF2 [nucleus]; WikiPathways WP4718)
60. ACSL4 RNA [nucleus] -> [Fatty Acid Biosynthesis] [nucleus]
61. ELOVL2 [nucleus] => ELOVL2 RNA [nucleus] (modified by SREBF2 [nucleus]; WikiPathways WP4718)
62. ELOVL2 RNA [nucleus] -> [Fatty Acid Biosynthesis] [nucleus]
63. ELOVL3 [nucleus] => ELOVL3 RNA [nucleus] (modified by SREBF2 [nucleus]; WikiPathways WP4718)
64. ELOVL3 RNA [nucleus] -> [Fatty Acid Biosynthesis] [nucleus]
65. ELOVL4 [nucleus] => ELOVL4 RNA [nucleus] (modified by SREBF2 [nucleus]; WikiPathways WP4718)
66. ELOVL4 RNA [nucleus] -> [Fatty Acid Biosynthesis] [nucleus]
67. ELOVL5 [nucleus] => ELOVL5 RNA [nucleus] (modified by SREBF2 [nucleus]; WikiPathways WP4718)
68. ELOVL5 RNA [nucleus] -> [Fatty Acid Biosynthesis] [nucleus]
69. ACAT2 [nucleus] => ACAT2 RNA [nucleus] (modified by SREBF2 [nucleus]; WikiPathways WP4718)
70. ACAT2 RNA [nucleus] => ACAT2
71. FADS1 (IL7) [nucleus] => FADS1 (IL7) RNA [nucleus] (modified by SREBF2 [nucleus]; WikiPathways WP4718)
72. FADS1 (IL7) RNA [nucleus] -> [Fatty Acid Biosynthesis] [nucleus]
73. HMGCS1 [nucleus] => HMGCS1 RNA [nucleus] (modified by SREBF2 [nucleus]; WikiPathways WP4718)
74. HMGCS1 RNA [nucleus] => HMGCS1
75. FADS2 [nucleus] => FADS2 RNA [nucleus] (modified by SREBF2 [nucleus]; WikiPathways WP4718)
76. FADS2 RNA [nucleus] -> [Fatty Acid Biosynthesis] [nucleus]
77. HMGCS2 [nucleus] => HMGCS2 RNA [nucleus] (modified by SREBF2 [nucleus]; WikiPathways WP4718)
78. HMGCS2 RNA [nucleus] -> [Ketogenesis] [nucleus]
79. SCD [nucleus] => SCD RNA [nucleus] (modified by SREBF2 [nucleus]; WikiPathways WP4718)
80. SCD RNA [nucleus] -> [Fatty Acid Biosynthesis] [nucleus]
81. ACOT1 [nucleus] => ACOT1 RNA [nucleus] (modified by SREBF2 [nucleus]; WikiPathways WP4718)
82. ACOT1 RNA [nucleus] -> [Fatty Acid Biosynthesis] [nucleus]
83. ACOT2 [nucleus] => ACOT2 RNA [nucleus] (modified by SREBF2 [nucleus]; WikiPathways WP4718)
84. ACOT2 RNA [nucleus] -> [Fatty Acid Biosynthesis] [nucleus]
85. ABCA1 [nucleus] => ABCA1 RNA [nucleus] (modified by SREBF1 [nucleus]; WikiPathways WP4718)
86. ABCA1 RNA [nucleus] -> [Sterol Eflux] [nucleus] (WikiPathways WP4718)
87. ABCG1 [nucleus] => ABCG1 RNA [nucleus] (modified by SREBF1 [nucleus]; WikiPathways WP4718)
88. ABCG1 RNA [nucleus] -> [Sterol Eflux] [nucleus] (WikiPathways WP4718)
89. MYLIP [nucleus] => MYLIP RNA [nucleus] (modified by SREBF1 [nucleus]; WikiPathways WP4718)
90. MYLIP RNA [nucleus] -> [LDLR degradation] [nucleus] (WikiPathways WP4718)
91. SREBF2 [nucleus] -> SREBF2 [nucleus] (modified by Desmosterol, 25-hydroxycholesterol; WikiPathways WP4718)
92. SREBF2 [nucleus] -> SREBF2 [nucleus]
93. NR1H2 [nucleus] -> NR1H2 [nucleus] (modified by Desmosterol; WikiPathways WP4718)
94. NR1H2 [nucleus] -> NR1H2 [nucleus] (WikiPathways WP4718)
95. NR1H3 [nucleus] -> NR1H3 [nucleus] (modified by Desmosterol, 25-hydroxycholesterol; WikiPathways WP4718)
96. NR1H3 [nucleus] -> NR1H3 [nucleus]
97. SREBF1 [nucleus] -> SREBF1 [nucleus] (modified by NR1H3 [nucleus], NR1H2 [nucleus]; WikiPathways WP4718)
98. SREBF1 [nucleus] -> SREBF1 [nucleus] (modified by Desmosterol, 25-hydroxycholesterol; WikiPathways WP4718)

Genes and proteins (49): GGPS1, SREBF2, CYP7A1, FDPS, FDFT1, SQLE, LSS, PMVK, CYP51A1, TM7SF2, LBR, MSMO1, NSDHL, MVK, HSD17B7, EBP, NR1H3, DHCR7, DHCR24, SC5D, ACAT2, PLPP6, HMGCR, HMGCS1, IDI2, MVD, CYP46A1, CYP27A1, CH25H, NR1H2, IDI1, SREBF1, HMGCS2, IL12RB1, ACSL1, ACSL3, ACSL4, ELOVL2, ELOVL3, ELOVL4, ELOVL5, IL7, FADS2, SCD, ACOT1, ACOT2, MYLIP, ABCG1, ABCA1

Metabolites: 4beta-hydroxycholesterol, 7alpha-hydroxycholesterol, 24S-hydroxycholesterol, 25-hydroxycholesterol, Presqualene monophosphate, 24,25-epoxycholesterol, 27-hydroxycholesterol, Diepoxy-Squalene, Isopentenyl diphosphate, Presqualene diphosphate, 7-Dehydrocholesterol, 24,25-Dihydrolanosterol, 7-Dehydrodemosterol, 7-oxocholesterol, Cholestenone, Dihydro-FF-MAS, Acetoacetyl-CoA, Mevalonate-PP, Dihydro-T-MAS, Mevalonate-P, T-MAS, Zymosterol, Mevalonic acid, Zymostenol, FF-MAS, Cholestadienol, Desmosterol, DMAPP, Acetyl-CoA, HMG-CoA, GPP, FAPP, SQNE, SQOX, LNSOL, Cholesterol, Lathosterol, Mg²⁺

Linked pathways: Vitamin D (Calciferol metabolism); LDLR degradation; Sterol Eflux; Fatty Acid Biosynthesis; Lipoproteins; Bile; Steroid synthesis; Ketogenesis; Cell membranes
Diagram labels: Hepatocyte; Nucleus
Notes on components:
- [Vitamin D (Calciferol metabolism)]: The chemical reactions and pathways resulting in the formation of vitamin D, any of a group of related, fat-soluble compounds that are derived from delta-5,7 steroids and play a central role in calcium metabolism. Specific forms of vitamin D include calciferol (ergocalciferol; vitamin D2) and cholecalciferol (calciol; vitamin D3).
- [LDLR degradation]: Any process that modulates the frequency, rate or extent of the chemical reactions and pathways resulting in the breakdown of low-density lipoprotein particle receptors.
- [Sterol Eflux]: The process in which a sterol is transported across a membrane. Sterols are steroids with one or more hydroxyl groups and a hydrocarbon side-chain in the molecule.
- [Fatty Acid Biosynthesis]: The chemical reactions and pathways resulting in the formation of a fatty acid, any of the aliphatic monocarboxylic acids that can be liberated by hydrolysis from naturally occurring fats and oils. Fatty acids are predominantly straight-chain acids of 4 to 24 carbon atoms, which may be saturated or unsaturated; branched fatty acids and hydroxy fatty acids also occur, and very long chain acids of over 30 carbons are found in waxes.
- [Lipoproteins]: The activity of recognizing mature outer membrane lipoproteins in the inner membrane and releasing from the inner membrane so that they can be transported across the periplasmic space to their target location, the outer membrane. This function exists in diderm bacteria, mediated by the LolCDE complex. The chemical reactions and pathways involving cholesterol, cholest-5-en-3 beta-ol, the principal sterol of vertebrates and the precursor of many steroids, including bile acids and steroid hormones. It is a component of the plasma membrane lipid bilayer and of plasma lipoproteins and can be found in all animal tissues.
- [Bile]: The chemical reactions and pathways resulting in the formation of bile acids, any of a group of steroid carboxylic acids occurring in bile.
- [Steroid synthesis]: The chemical reactions and pathways resulting in the formation of steroids, compounds with a 1,2,cyclopentanoperhydrophenanthrene nucleus; includes de novo formation and steroid interconversion by modification.
- [Cell membranes]: A cellular process that results in the biosynthesis of constituent macromolecules, assembly, and arrangement of constituent parts of a membrane.
- HMGCS1: -- "Cytosolic HMGCS1 synthesises HMGCoA for cholesterol synthesis, whereas the related mitochondrial HMGCS2 produces HMG-CoA for ketogenesis and stimulates fatty acid oxidation." DOI: 10.1016/B978-0-12-824048-9.00005-5 -- Localized to the Nucleoplasm, Cytosol In addition localized to the Plasma membrane https://www.proteinatlas.org/ENSG00000112972-HMGCS1
- IDI2: IDI2 might catalize this reaction as well, however ther is no data supporting its occurrence in hepatocytes. https://www.proteinatlas.org/ENSG00000148377-IDI2/tissue/liver
References:
- Herman GE (2003) Disorders of cholesterol biosynthesis: prototypic metabolic malformation syndromes. Hum Mol Genet. PMID 12668600
- Gaylor JL (2002) Membrane-bound enzymes of cholesterol synthesis from lanosterol. Biochem Biophys Res Commun. PMID 11969204
- Song BL et al. (2005) Insig-mediated degradation of HMG CoA reductase stimulated by lanosterol, an intermediate in the synthesis of cholesterol. Cell Metab. PMID 16054061
- Russell DW (1992) Cholesterol biosynthesis and metabolism. Cardiovasc Drugs Ther. PMID 1390320
- Rudney H et al. (1986) Regulation of cholesterol biosynthesis. Annu Rev Nutr. PMID 3524618
- Brown, Andrew J. et al. (2021) Chapter 10 - Cholesterol synthesis Biochemistry of Lipids, Lipoproteins and Membranes (Seventh Edition).